Transport in Clostridioides difficile 630
Subsystem of iCN900, a genome-scale metabolic model of Clostridioides difficile 630. It holds 1 reaction and 1 gene.

1. Manganese transport via ABC system (MNabc), EC 3.6.3.35
   ATP [cytosol] + H2O [cytosol] + Manganese [extracellular space] → ADP [cytosol] + H+ [cytosol] + Manganese [cytosol] + Phosphate [cytosol]
   Genes: CD630_31950